# Nazartinib mesylate (USAN)
KEGG drug D11434
Also called: Nazartinib mesylate trihydrate

Properties:
  Formula: C26H31ClN6O2. CH4SO3. 3H2O
  Exact mass: 644.2395
  Mol weight: 645.17

Efficacy:
  Antineoplastic, Receptor tyrosine kinase inhibitor

Targets:
  EGFR

Pathways of the targets:
  MAPK signaling pathway (hsa04010)
  ErbB signaling pathway (hsa04012)
  Pathways in cancer (hsa05200)

Class:
  Antineoplastic
  DG01918  Tyrosine kinase inhibitor
  DG01917  Receptor tyrosine kinase inhibitor

Classification:
  Drug groups > Antineoplastic > DG01918  Tyrosine kinase inhibitor > DG01917  Receptor tyrosine kinase inhibitor > DG03015  Nazartinib
  Target-based classification of drugs > Protein kinases > Receptor tyrosine kinases (RTK) > EGFR family > EGFR

Comment:
  Chemical structure group: DG03015

Cross-references:
  CAS: 1784778-10-4
  PubChem: 384585411
